Taar8b (MGI:MGI:2685995)
Organism: Mus musculus
Type: Gene Ontology causal activity model

Annotated activities:
- Taar8b has G protein-coupled amine receptor activity [automatically integrated combinatorial: PMID 15718104]
- Taar8b acts causally upstream of or within G protein-coupled receptor signaling pathway [automatically integrated combinatorial: PMID 15718104]
Other statements:
- Taar8b (located in membrane) [automatically integrated combinatorial: PMID 15718104]